Pathway: L-arginine degradation via AST pathway
Organism: Escherichia coli (strain 55989 / EAEC)

Class: Amino-acid degradation

Sub-pathway: L-glutamate and succinate from L-arginine
Step 1 of 5: Arginine N-succinyltransferase, gene astA (EC55989_1915), UniProt B7L6M1, EC 2.3.1.109
  succinyl-CoA + L-arginine = N(2)-succinyl-L-arginine + CoA + H(+) [RHEA:15185]
  Evidence for the pathway: by sequence model
Step 2 of 5: N-succinylarginine dihydrolase, gene astB (EC55989_1913), UniProt B7L6L9, EC 3.5.3.23
  N(2)-succinyl-L-arginine + 2 H2O + 2 H(+) = N(2)-succinyl-L-ornithine + 2 NH4(+) + CO2 [RHEA:19533]
  Function: Catalyzes the hydrolysis of N(2)-succinylarginine into N(2)-succinylornithine, ammonia and CO(2).
  Evidence for the pathway: by sequence model
Step 3 of 5: Succinylornithine transaminase, gene astC (EC55989_1916), UniProt B7L6M2, EC 2.6.1.81
  N(2)-succinyl-L-ornithine + 2-oxoglutarate = N-succinyl-L-glutamate 5-semialdehyde + L-glutamate [RHEA:16953]
  Cofactors: pyridoxal 5'-phosphate
  Evidence for the pathway: by sequence model
Step 4 of 5: N-succinylglutamate 5-semialdehyde dehydrogenase, gene astD (EC55989_1914), UniProt B7L6M0, EC 1.2.1.71
  N-succinyl-L-glutamate 5-semialdehyde + NAD(+) + H2O = N-succinyl-L-glutamate + NADH + 2 H(+) [RHEA:10812]
  Evidence for the pathway: by sequence model
Step 5 of 5: Succinylglutamate desuccinylase, gene astE (EC55989_1912), UniProt B7L6L8, EC 3.5.1.96
  N-succinyl-L-glutamate + H2O = L-glutamate + succinate [RHEA:15169]
  Cofactors: Zn(2+)
  Function: Transforms N(2)-succinylglutamate into succinate and glutamate.
  Evidence for the pathway: by sequence model
